2-Methylcholine (cpd01500) in ModelSEED biochemistry

formula C6H16NO, charge 1, mass 118.0; SMILES CC(O)C[N+](C)(C)C; InChIKey JPKKMFOXWKNEEN-UHFFFAOYSA-N

Synonyms: 2-hydroxy-N,N,N-trimethylpropanaminium; beta-Methylcholine; beta-methylcholine

KEGG C02224; MetaCyc CPD-639; ChEBI 17059

Formed in:
- H+ + Carnitine => CO2 + 2-Methylcholine (rxn01728, EC 4.1.1.42)
- H+ + D-Carnitine => CO2 + 2-Methylcholine (rxn15332, EC 4.1.1.42)
- H+ + Carnitine => CO2 + 2-Methylcholine (rxn39340)